One subsystem of iIT341, a genome-scale metabolic model of Helicobacter pylori 26695: 11 reactions and 11 genes.

1. Uroporphyrinogen decarboxylase (uroporphyrinogen I), EC 4.1.1.37
   4 H+ + Uroporphyrinogen I -> 4 CO2 + Coproporphyrinogen I  (cytosol)
   Genes: hemE

2. Coproporphyrinogen oxidase (O2 required), EC 1.3.3.3
   Coproporphyrinogen III + 2 H+ + O2 -> 2 CO2 + 2 H2O + Protoporphyrinogen IX  (cytosol)
   Genes: HP0665 and HP1226

3. Protoporphyrinogen oxidase (aerobic), EC 1.3.3.4
   1.5 O2 + Protoporphyrinogen IX -> 3 H2O + Protoporphyrin  (cytosol)
   Genes: HP0381

4. Ferrochelatase, EC 4.99.1.1
   Fe2+ + Protoporphyrin -> 2 H+ + Protoheme  (cytosol)
   Genes: hemH

5. Glutamyl-tRNA reductase, EC 1.2.1.70
   L-Glutamyl-tRNA(Glu) + H+ + NADPH -> L-Glutamate 1-semialdehyde + NADP+ + TRNA (Glu)  (cytosol)
   Genes: hemA

6. Glutamate-1-semialdehyde aminotransferase, EC 5.4.3.8
   L-Glutamate 1-semialdehyde -> 5-Amino-4-oxopentanoate  (cytosol)
   Genes: HP0306

7. Porphobilinogen synthase, EC 4.2.1.24
   2 5-Amino-4-oxopentanoate -> 2 H2O + H+ + Porphobilinogen  (cytosol)
   Genes: HP0163

8. Hydroxymethylbilane synthase, EC 2.5.1.61, 4.3.1.8
   H2O + 4 Porphobilinogen -> Hydroxymethylbilane + 4 Ammonium  (cytosol)
   Genes: hemC

9. Uroporphyrinogen-III synthase, EC 4.2.1.75
   Hydroxymethylbilane -> H2O + Uroporphyrinogen III  (cytosol)
   Genes: hemD

10. Uroporphyrinogen decarboxylase (uroporphyrinogen III), EC 4.1.1.37
   4 H+ + Uroporphyrinogen III -> 4 CO2 + Coproporphyrinogen III  (cytosol)
   Genes: hemE

11. Glutamyl-tRNA synthetase, EC 6.1.1.17, 6.1.1.24
   ATP + L-Glutamate + TRNA (Glu) -> AMP + L-Glutamyl-tRNA(Glu) + Diphosphate  (cytosol)
   Genes: gltX and gltX

Subsystem: Heme biosynthesis